An enzyme class
Reactions measured:
- NADPH + 1,5-Anhydro-D-fructose <-> NADP+ + 1,5-Anhydro-D-mannitol
- NADH + 1,5-Anhydro-D-fructose <-> NAD+ + 1,5-Anhydro-D-mannitol
- H+ + NADPH + 1,5-Anhydro-D-fructose <-> NADP+ + 1,5-Anhydro-D-mannitol
- H+ + NADPH + D-Glucosone <-> NADP+ + D-Mannose

EC 1.1.1.292, 1,5-anhydro-D-fructose reductase (1,5-anhydro-D-mannitol-forming) (SABIO-RK enzyme)
Other names: 1,5-anhydro-D-mannitol:NADP+ oxidoreductase; 1,5-anhydro-D-fructose reductase (ambiguous); AFR
Class: Oxidoreductases > Acting on the CH-OH group of donors > With NAD(+) or NADP(+) as acceptor